Organisms with evidence: Escherichia coli str. K-12 substr. MG1655, Xanthomonas campestris, Komagataeibacter xylinus
Source: MetaCyc
The source copy stores no step order; order and directions below are inferred from shared metabolites.

Reaction steps:
1. UDP-α-D-glucose + di-trans,octa-cis-undecaprenyl phosphate => UMP + α-D-glucopyranosyl-diphosphoundecaprenol (EC 2.7.8.31)
   enzyme: UDP-glucose:undecaprenyl-phosphate glucose-1-phosphate transferase [Escherichia coli], encoded by wcaJ (b2047); located in inner membrane (sensu Gram-negative Bacteria)
   enzyme: undecaprenyl-phosphate glucose phosphotransferase [Xanthomonas campestris], encoded by gumD (Q56770)
   enzyme: undecaprenyl-phosphate glucose phosphotransferase [Gluconacetobacter xylinus], encoded by aceA (Q44576)
2. UDP-α-D-glucose + α-D-glucopyranosyl-diphosphoundecaprenol => β-D-glucosyl-(1,4)-α-D-glucosyl-diphosphoundecaprenol + UDP + H+ (EC 2.4.1.-)
   enzyme: α-D-glucopyranosyl-diphosphoundecaprenol glucosyltransferase [Xanthomonas campestris], encoded by gumM (Q56779)
   enzyme: α-D-glucopyranosyl-diphosphoundecaprenol glucosyltransferase [Gluconacetobacter xylinus], encoded by aceB (Q44577)
3. GDP-α-D-mannose + β-D-glucosyl-(1,4)-α-D-glucosyl-diphosphoundecaprenol => GDP + α-D-Man-(1→3)-β-D-Glc-(1→4)-α-D-Glc-1-diphospho-ditrans,octacis-undecaprenol + H+ (EC 2.4.1.252)
   enzyme: GDP-mannose:cellobiosyl-diphosphopolyprenol α-mannosyltransferase [Gluconacetobacter xylinus], encoded by aceC (Q44571)
   enzyme: GDP-mannose:cellobiosyl-diphosphopolyprenol α-mannosyltransferase [Xanthomonas campestris], encoded by gumH (Q56774)
   enzyme: GDP-mannose:cellobiosyl-diphosphopolyprenol alpha-mannosyltransferase [Gluconacetobacter xylinus], encoded by aceC (Q44574); located in cytosol
4. UDP-α-D-glucuronate + α-D-Man-(1→3)-β-D-Glc-(1→4)-α-D-Glc-1-diphospho-ditrans,octacis-undecaprenol => UDP + β-D-GlcA-(1→2)-α-D-Man-(1→3)-β-D-Glc-(1→4)-α-D-Glc-1-diphospho-ditrans,octacis-undecaprenol + H+ (EC 2.4.1.264)
   enzyme: D-Man-α-(1,3)-D-Glc-β-(1,4)-D-Glc-α-1-diphosphoundecaprenol β-1,2-glucuronyltransferase [Xanthomonas campestris], encoded by gumK (Q8GCH2)
5. GDP-α-D-mannose + β-D-GlcA-(1→2)-α-D-Man-(1→3)-β-D-Glc-(1→4)-α-D-Glc-1-diphospho-ditrans,octacis-undecaprenol => GDP + D-Man-β-(1→4)-GlcA-β-(1→2)-D-Man-α-(1→3)-D-Glc-β-(1→4)-D-Glc-α-1-diphospho-ditrans,octacis-undecaprenol + H+ (EC 2.4.1.251)
   enzyme: GlcA-β-(1,2)-D-Man-α-(1,3)-D-Glc-β-(1,4)-D-Glc-α-1-diphosphoundecaprenol 4-β-mannosyltransferase [Xanthomonas campestris], encoded by gumI (Q56775)
6. D-Man-β-(1→4)-GlcA-β-(1→2)-D-Man-α-(1→3)-D-Glc-β-(1→4)-D-Glc-α-1-diphospho-ditrans,octacis-undecaprenol + acetyl-CoA => D-Man-β-(1→4)-GlcA-β-(1→2)-6-O-acetyl-D-Man-α-(1→3)-D-Glc-β-(1→4)-D-Glc-α-1-diphospho-ditrans,octacis-undecaprenol + coenzyme A
   enzyme: β-D-mannose-(1,4)-β-D-glucoronate-(1,2)-α-D-mannosyl-(1,3)-β-D-glucosyl-(1,4)-α-D-glucosyl-diphosphoundecaprenol mannosyl acetylase [Xanthomonas campestris], encoded by gumF (Q56772)
7. D-Man-β-(1→4)-GlcA-β-(1→2)-6-O-acetyl-D-Man-α-(1→3)-D-Glc-β-(1→4)-D-Glc-α-1-diphospho-ditrans,octacis-undecaprenol + phosphoenolpyruvate => 4,6-CH3(COO-)C-D-Man-β-(1→4)-GlcA-β-(1→2)-6-O-acetyl-D-Man-α-(1→3)-D-Glc-β-(1→4)-D-Glc-α-1-diphospho-ditrans,octacis-undecaprenol + phosphate (EC 2.5.1.95)
   enzyme: β-D-mannose-(1,4)-β-D-glucoronate-(1,2)-α-6-O-acetyl-D-mannosyl-(1,3)-β-D-glucosyl-(1,4)-α-D-glucosyl-diphosphoundecaprenol enolpyruvate transferase [Xanthomonas campestris], encoded by gumL (Q56778)
8. 4,6-CH3(COO-)C-D-Man-β-(1→4)-GlcA-β-(1→2)-6-O-acetyl-D-Man-α-(1→3)-D-Glc-β-(1→4)-D-Glc-α-1-diphospho-ditrans,octacis-undecaprenol => xanthan + di-trans,octa-cis-undecaprenyl diphosphate
   enzyme: xanthan synthase, gene not recorded
9. D-Man-β-(1→4)-GlcA-β-(1→2)-6-O-acetyl-D-Man-α-(1→3)-D-Glc-β-(1→4)-D-Glc-α-1-diphospho-ditrans,octacis-undecaprenol + acetyl-CoA => 6-O-acetyl-β-D-mannosyl-(1,4)-β-D-glucoronate-(1,2)-α-N-acetyl-D-mannosyl-(1,3)-β-D-glucosyl-(1,4)-α-D-glucosyl-diphosphoundecaprenol + coenzyme A
   enzyme: β-D-mannose-(1,4)-β-D-glucoronate-(1,2)-α-N-acetyl-D-mannosyl-(1,3)-β-D-glucosyl-(1,4)-α-D-glucosyl-diphosphoundecaprenol mannosyl acetylase [Xanthomonas campestris], encoded by gumG (Q56773)
   follows step 6
10. 6-O-acetyl-β-D-mannosyl-(1,4)-β-D-glucoronate-(1,2)-α-N-acetyl-D-mannosyl-(1,3)-β-D-glucosyl-(1,4)-α-D-glucosyl-diphosphoundecaprenol => xanthan + di-trans,octa-cis-undecaprenyl diphosphate
   no enzyme is linked to this step in the database

Genes (12): wcaJ, gumD, aceA, gumM, aceB, aceC, gumH, gumK, gumI, gumF, gumL, gumG

This is the pathway xanthan biosynthesis

Identifier: PWY-6655
Pathway class: Polysaccharide Biosynthesis
Expected taxonomic range: Bacteria
Key reactions: GlcA-beta-(1,2)-D-Man-alpha-(1,3)-D-Glc-beta-(1,4)-D-Glc-alpha-1-diphosphoundecaprenol 4-beta-mannosyltransferase
